Data on one enzyme class from the literature (BRENDA)
Reaction: 2-hydroxy-1a-methyl-7a-[(2E,6E)-farnesyl]-1a,2-dihydrooxireno[2,3-b]quinolin-7(7aH)-one = 4-hydroxy-2-methyl-3-oxo-4-[(2E,6E)-farnesyl]-3,4-dihydroquinoline 1-oxide
Natural substrates and products in Stigmatella aurantiaca: aurachin C + NADH + O2 -> 4-hydroxy-2-methyl-3-oxo-4-farnesyl-3,4-dihydroquinoline-1-oxide + NAD+ + H2O [Katsuyama 2012]
Substrates and products in Stigmatella aurantiaca: aurachin C + NAD(P)H + H+ + O2 -> 4-hydroxy-2-methyl-3-oxo-4-[(2E,6E)-farnesyl]-3,4-dihydroquinoline 1-oxide + NAD(P)+ + H2O (product: overall reaction, the product of AuaG is highly unstable and rapidly isomerizes in 0.1 M CHES (pH 9.5)/methanol) [Katsuyama 2012]; aurachin C + NADH + H+ + O2 -> 4-hydroxy-2-methyl-4-[(2E,6E)-3,7,11-trimethyldodeca-2,6,10-trien-1-yl]quinolin-3(4H)-one 1-oxide + NAD+ + H2O (product: formation of aurachin B requires the presence of AuaH. AuaG and AuaH act sequentially and conversion of aurachin C into aurachin B occurs by oxidation and subsequent reduction) [Katsuyama 2012]; aurachin C + NADH + O2 -> 4-hydroxy-2-methyl-3-oxo-4-farnesyl-3,4-dihydroquinoline-1-oxide + NAD+ + H2O (first step in the conversion of aurachin C to aurachin. The FAD-dependent monooxygenase catalyses the epoxidation of the C2-C3 double bond of aurachin C, this is followed by a semipinacol rearrangement, causing migration of the farnesyl group from C3 to C4) [Katsuyama 2012]; 2 2,3-dimethyl-4(1H)-quinolinone + NAD(P)H + H+ + O2 -> 3-hydroxy-2-[(3-hydroxy-3-methyl-4-oxo-1,2,3,4-tetrahydroquinolin-2-yl)methyl]-3-methylquinolin-4(3H)-one + NAD(P)+ + H2O (methyl variant of aurachin D; product: product is formed by dimerization) [Katsuyama 2014]; 2-methyl-3-geranyl-4(1H)-quinolinone + NAD(P)H + H+ + O2 -> 3-[(3,7-dimethylocta-1,6-dien-3-yl)oxy]-2-methyl-2,3-dihydroquinolin-4(1H)-one + NAD(P)+ + H2O (geranyl variant of aurachin D) [Katsuyama 2014]; 2-methyl-3-isoprenyl-4(1H)-quinolinone + NAD(P)H + H+ + O2 -> 2-methyl-3-[(2-methylbut-3-en-2-yl)oxy]-2,3-dihydroquinolin-4(1H)-one + NAD(P)+ + H2O (isoprenyl variant of aurachin D; product: during the AuaG-catalysed transformation, the transient C2-C3 epoxide can be formed and opened to the tertiary alcoholate. The ether product is supposed to arise from rapid retro-[2,3]-Wittig rearrangement assisted by the presence of both carbonyl and iminium functions) [Katsuyama 2014]; aurachin C + NAD(P)H + H+ + O2 -> 4-hydroxy-2-methyl-3-oxo-4-[(2E,6E)-farnesyl]-3,4-dihydroquinoline 1-oxide + NAD(P)+ + H2O (product: AuaG performs epoxidation of the C2-C3 bond of aurachin C. The resulting epoxide is opened, thereby resulting in the imine N-oxide and the alpha-keto tertiary alcoholate) [Katsuyama 2014]; AuaG is able to oxidize short-chain analogues of aurachin D. A retro-[2,3]-Wittig rearrangement is observed with isoprenyl substrate analogues. Saturated-chain analogues of N-oxidized aurachin C are not transformed by the C3 to C4 semipinacol reaction [Katsuyama 2014]
Cofactors in Stigmatella aurantiaca: FAD (contains an FAD binding domain) [Katsuyama 2012]; FAD (AuaG purifies as a slightly yellow protein and the binding cofactor is flavinadenine dinucleotide) [Katsuyama 2012]; NADH (NADH is preferred over NADPH) [Katsuyama 2012]; NADH (preferred over NADPH) [Katsuyama 2012]; NADPH (NADH is preferred over NADPH) [Katsuyama 2012]
Molecular weight in Stigmatella aurantiaca: 41290 Da (calculated from amino acid sequence) [Katsuyama 2012]
Cloning in Stigmatella aurantiaca: expressed in Escherichia coli [Katsuyama 2012]; expression in Escherichia coli [Katsuyama 2012]
Metals and ions in Mycolicibacterium smegmatis: Iron a pair of motif sequences (Glu-X-X-His) coordinate to the binuclear iron center at the active site [Furuya 2011]
Function in Mycolicibacterium smegmatis: physiological function binuclear iron monooxygenase gene cluster MimABCD plays essential roles in propane and acetone metabolism. A MimA deletion mutant has lost the ability to grow on propane, acetone or methylethylketone as source of carbon and energy [Furuya 2011]
Metals and ions in Mycobacterium goodii: Iron a pair of motif sequences (Glu-X-X-His) coordinate to the binuclear iron center at the active site of subunit PrmA [Furuya 2011]
Function in Mycobacterium goodii: physiological function binuclear iron monooxygenase gene cluster MimABCD plays essential roles in propane and acetone metabolism. A MimA deletion mutant has lost the ability to grow on propane, acetone or methylethylketone as source of carbon and energy [Furuya 2011]

Enzyme: EC 1.14.13.222: aurachin C monooxygenase/isomerase.
Class: Oxidoreductases > Acting on paired donors, with incorporation or reduction of molecular oxygen > With NADH or NADPH as one donor, and incorporation of one atom of oxygen into the other donor
Synonyms: auaG, aurachin C monooxygenase, MimA, MimABCD, Msmeg_1971
MetaCyc pathways: aurachin A, B, C and D biosynthesis
Protein in Stigmatella aurantiaca: auaG (H1ZZA4) [Katsuyama 2012, Katsuyama 2014]
Names used in Stigmatella aurantiaca: auaG [Katsuyama 2012]
Protein in Mycolicibacterium smegmatis: mimA (A0QTU8) (alpha subunit) [Furuya 2011]
Names used in Mycolicibacterium smegmatis: MimA [Furuya 2011]; Msmeg_1971 [Furuya 2011]
Protein in Mycobacterium goodii: mimA (E9RFS9) (mimA (E9RFS9): and E9RFT0 and E9RFT1 and E9RFT2 E9RFS9 i.e. oxygenase large subunit MimA, E9RFT0 i.e. reductase MimB, E9RFT1 i.e. oxygenase small subunit MimC, E9RFT2 i.e. coupling protein MimD; 12523 E9RFS9 and E9RFT0 and E9RFT1 and E9RFT2 E9RFS9 i.e. oxygenase large subunit MimA, E9RFT0 i.e. reductase MimB, E9RFT1 i.e. oxygenase small subunit MimC, E9RFT2 i.e. coupling protein MimD) [Furuya 2011]
Names used in Mycobacterium goodii: MimABCD [Furuya 2011]
Protein in Mycolicibacterium smegmatis ATCC 700084: mimA (A0QTU8) (alpha subunit) [Furuya 2011]

References:
[Katsuyama 2012] Katsuyama, Y.; Harmrolfs, K.; Pistorius, D.; Li, Y. and Muller, R. A semipinacol rearrangement directed by an enzymatic system featuring dual-function FAD-dependent monooxygenase (2012), Angew. Chem. Int. Ed. Engl., 51, 9437-9440.
[Furuya 2011] Furuya, T.; Hirose, S.; Osanai, H.; Semba, H.; Kino, K. Identification of the monooxygenase gene clusters responsible for the regioselective oxidation of phenol to hydroquinone in mycobacteria (2011), Appl. Environ. Microbiol., 77, 1214-1220.
[Katsuyama 2014] Katsuyama, Y.; Li, X.W.; Mueller, R.; Nay, B. Chemically unprecedented biocatalytic (AuaG) retro-[2,3]-Wittig rearrangement: a new insight into aurachin B biosynthesis (2014), ChemBioChem, 15, 2349-2352.